Organism: Alteromonas macleodii 'Deep ecotype'
Source: RegPrecise 3
Regulator type: Transcription factor
Regulation mode: repressor (activator)
Size: 8 genes in 6 operons
Method: comparative genomics reconstruction; positions are relative to the first gene's start codon

Regulated operons:
Operon fadD
  Site: AAGTTATCAGACCAGTT at -79 (score 4.2)
  fadD (MADE_01137): Long-chain-fatty-acid--CoA ligase (EC 6.2.1.3)
Operon tesB
  Site: AACTCATCAGACCAGAC at -24 (score 3.7)
  tesB (MADE_02424): Acyl-CoA thioesterase
Operon fadB-fadA
  Site: AAGTCATCGGACCACTA at -174 (score 3.8)
  fadB (MADE_03736): Enoyl-CoA hydratase (EC 4.2.1.17) / Delta(3)-cis-delta(2)-trans-enoyl-CoA isomerase (EC 5.3.3.8) / 3-hydroxyacyl-CoA dehydrogenase (EC 1.1.1.35) / 3-hydroxybutyryl-CoA epimerase (EC 5.1.2.3)
  fadA (MADE_03737): 3-ketoacyl-CoA thiolase (EC 2.3.1.16) @ Acetyl-CoA acetyltransferase (EC 2.3.1.9)
Operon fadI-fadJ
  Site: TACAGGTCAGACCACTT at -65 (score 5.6)
  fadI (MADE_02701): FadI component of anaerobic fatty acid oxidation complex
  fadJ (MADE_02700): FadJ component of anaerobic fatty acid oxidation complex
Operon fadE
  Site: TGCTGGTCTGACCTCGA at -97 (score 4.5)
  fadE (MADE_02152): Acyl-CoA dehydrogenase, short-chain specific (EC 1.3.99.2)
Operon fadE2
  Site: AACTGGTCAGATGAGCG at -28 (score 4.8)
  fadE2 (MADE_02616): Acyl-CoA dehydrogenase, short-chain specific (EC 1.3.99.2)

Regulon: FadR regulon
Biological process: Fatty acid degradation
Effector: Palmitoyl-CoA; Oleoyl-CoA
Regulator family: GntR/Others
Regulator locus tag: MADE_01148
Regulog: FadR - Alteromonadales
